An enzyme

Reaction:
- testosterone + NAD(P)+ = androstenedione + NAD(P)H + H+

Reactions in KEGG:
- Testosterone + NAD+ <=> Androstenedione + NADH + H+ (R01836)
- Estradiol-17beta + NAD+ <=> Estrone + NADH + H+ (R02352)
- Estradiol-17beta + NADP+ <=> Estrone + NADPH + H+ (R02353)
- Androstenediol + NAD+ <=> Dehydroepiandrosterone + NADH + H+ (R03406)
- Androstenediol + NADP+ <=> Dehydroepiandrosterone + NADPH + H+ (R03407)
- Epiandrosterone + NAD+ <=> 5alpha-Androstane-3,17-dione + NADH + H+ (R09956)
- Dehydroepiandrosterone + NAD+ <=> 5-Androstene-3,17-dione + NADH + H+ (R09957)
- Androstan-3alpha,17beta-diol + NAD+ <=> Androsterone + NADH + H+ (R13039)
- Androsterone + NADPH + H+ <=> Androstan-3alpha,17beta-diol + NADP+ (R13219)
- 5alpha-Androstane-3,17-dione + NADPH + H+ <=> Dihydrotestosterone + NADP+ (R13220)
- 5alpha-Androstane-3,17-dione + NADH + H+ <=> Dihydrotestosterone + NAD+ (R13221)
- Testosterone + NADP+ <=> Androstenedione + NADPH + H+ (R01838)

Substrates:
- testosterone; NAD+; NADP+

Products:
- androstenedione; NADH; NADPH; H+

Pathways:
- Steroid hormone biosynthesis (map00140)
- Steroid degradation (map00984)
- Metabolic pathways (map01100)
- Microbial metabolism in diverse environments (map01120)

The enzyme described above: 3(or 17)beta-hydroxysteroid dehydrogenase
EC 1.1.1.51
Class: Oxidoreductases > Acting on the CH-OH group of donors > With NAD+ or NADP+ as acceptor
Systematic name: 3(or 17)beta-hydroxysteroid:NAD(P)+ oxidoreductase
Also called: beta-hydroxy steroid dehydrogenase; 17-ketoreductase; 17beta-hydroxy steroid dehydrogenase; 3beta-hydroxysteroid dehydrogenase; 3beta-hydroxy steroid dehydrogenase

Comment:
- Also acts on other 3beta- or 17beta-hydroxysteroids. cf. EC 1.1.1.209 3(or 17)alpha-hydroxysteroid dehydrogenase.

Orthologs:
- aldo-keto reductase family 1 member C3 (AKR1C3, K04119): human AKR1C8, AKR1C3
- 3(or 17)beta-hydroxysteroid dehydrogenase (K05296)

History:
- EC 1.1.1.51 created 1961

References:
- DAHM K and BREUER H. [PRECIPITATION OF A 17-BETA-HYDROXYSTEROID:NAD(P) OXIDOREDUCTASE FROM THE RAT ADRENAL GLAND.] Hoppe Seylers Z Physiol Chem 336:63-8 (1964) PMID:14214322
- LYNN WS Jr and BROWN RH. The conversion of progesterone to androgens by testes. J Biol Chem 232:1015-30 (1958) PMID:13549484
- MARCUS PI and TALALAY P. Induction and purification of alpha- and beta-hydroxysteroid dehydrogenases. J Biol Chem 218:661-74 (1956) PMID:13295221
- Schultz RM et al. 3(17)beta-Hydroxysteroid dehydrogenase of Pseudomonas testosteroni. A convenient purification and demonstration of multiple molecular forms. J Biol Chem 252:3775-83 (1977) PMID:193845
- TALALAY P and DOBSON MM. Purification and properties of a beta-hydroxysteroid dehydrogenase. J Biol Chem 205:823-37 (1953) PMID:13129261
